2-aminoethoxydiphenyl borate
Anolis carolinensis, Comparative Toxicogenomics Database, MeSH C109986

2-aminoethoxydiphenyl borate results in increased activity of protein:
- TRPA1 (PMID 22791718)
